Aldo-keto reductase family 1 member B10 (gene AKR1B10, UniProt O60218, HMDBP11606); also called ARL-1, Aldose reductase-like, Aldose reductase-related protein, Small intestine reductase, ARP, hARP, SI reductase

Organism: Homo sapiens
EC: 1.1.1.300, 1.1.1.54
Specific function: Acts as all-trans-retinaldehyde reductase. Can efficiently reduce aliphatic and aromatic aldehydes, and is less active on hexoses (in vitro). May be responsible for detoxification of reactive aldehydes in the digested food before the nutrients are passed on to other organs.

Reactions
reaction R01036 (experimental data)
reaction R01041 (experimental data)
reaction R01093 (experimental data)
reaction R01095 (experimental data)
reaction R01431 (experimental data)
reaction R01758 (experimental data)
reaction R01759 (experimental data)
reaction R01787 (experimental data)
reaction R02531 (experimental data)
reaction R02577 (experimental data)

Pathways
Fructose and mannose metabolism (map00051); Galactose metabolism (map00052); Glycerolipid metabolism (map00561); Pentose and glucuronate interconversions (map00040); Pyruvate metabolism (map00620)

Associated metabolites
Glycerol; NAD; Glyceraldehyde; NADH; Hydrogen Ion; NADP; NADPH; beta-D-Galactose; Galactitol; D-Xylitol; D-Xylose; L-Arabitol; L-Arabinose; Sorbitol; alpha-D-Glucose; Lactaldehyde; Pyruvaldehyde; Propylene glycol

Gene Ontology
Biological process: steroid metabolic process; cellular aldehyde metabolic process; farnesol catabolic process; doxorubicin metabolic process; digestion; daunorubicin metabolic process
Cellular component: extracellular region; lysosome
Molecular function: retinal dehydrogenase activity; indanol dehydrogenase activity; geranylgeranyl reductase activity; aldo-keto reductase (NADP) activity